SQP1, Squalene monooxygenase 5 (Arabidopsis thaliana)
=====================================================

Lipid-related gene in the LIPID MAPS Proteome Database (LMP011311). Gene ID 832480. UniProt O65404, F4KFQ9.

Synonyms: K12G2.2; K12G2_2; SQE5; SQP1; SQUALENE MONOOXYGENASE 5
GO function: flavin adenine dinucleotide binding (IEA); squalene monooxygenase activity (IEA)
GO component: integral component of membrane (IEA)
Domains: Aromatic-ring hydroxylase-like; FAD dependent oxidoreductase; Squalene_epoxidase